A mathematical model


Rules and equations
- d(m)/dt = 1 * kM_plus * (CaMtotal - m) * x^3 - kM_minus * m
- d(z)/dt = kN_plus * (CaNtotal - z) * m - kN_minus * z
- d(h)/dt = d * phi * 1 / z * (1 - h) - f * (1 - phi * 1 / z) * h
- d(x)/dt = Vx * Caex / (Kx + Caex) - (h * psi * 1 / z * V1 * x / (K1 + x) + h * psi * 1 / z * V2 * x / (K2 + x) + 1 / (1 + kc * z) * V3 * x / (K3 + x) + alpha * x)
- dmdt = 1 * kM_plus * (CaMtotal - m) * x^3 - kM_minus * m
- dzdt = kN_plus * (CaNtotal - z) * m - kN_minus * z
- phi = 1 / (1 + L0 * ((lamda * y)^(N + 1) - 1) / ((lamda * y - 1) * (y - 1) / (y^(N + 1) - 1)))
- psi = (1 + L0) / ((y^(N + 1) - 1) / (y - 1) + L0 * ((lamda * y)^(N + 1) - 1) / (lamda * y - 1))
- dxdt = Vx * Caex / (Kx + Caex) - (h * psi * 1 / z * V1 * x / (K1 + x) + h * psi * 1 / z * V2 * x / (K2 + x) + 1 / (1 + kc * z) * V3 * x / (K3 + x) + alpha * x)
- L0 = 10^(-N / 2)
- y = 1 / z

Parameters
m = 0 micromolar; kM_plus = 500 fourth order rate constant; kM_minus = 100 first order rate constant; CaMtotal = 25 micromolar; z = 1e-08 micromolar; kN_plus = 5 second order rate constant; kN_minus = 5 first order rate constant; CaNtotal = 25 micromolar; h = 0; d = 0.4 first order rate constant; f = 0.1 first order rate constant; x = 0 micromolar
Vx = 1000 flux; Kx = 500 micromolar; V1 = 30000 flux; K1 = 4.3 micromolar; V2 = 100 flux; K2 = 0.1 micromolar; V3 = 10000 flux; K3 = 100 micromolar; kc = 10; alpha = 0.006 first order rate constant; Caex = 1 micromolar; N = 13
lamda = 5

This is Cui2006_CalciumHomeostasis (BioModels MODEL0913003363).

Publication: PMID 16445978

This a model from the article:
Mathematical modeling of calcium homeostasis in yeast cells.
Cui J, Kaandorp JA. Cell Calcium 2006 Apr;39(4):337-48 16445978 ,
Abstract:
In this study, based on currently available experimental observations on protein level, we constructed a mathematical model to describe calcium homeostasis in normally growing yeast cells (Saccharomyces cerevisiae). Simulation results show that tightly controlled low cytosolic calcium ion level can be a natural result under the general mechanism of gene expression feedback control. The calmodulin (a sensor protein) behavior in our model cell agrees well with relevant observations in real cells. Moreover, our model can qualitatively reproduce the experimentally observed response curve of real yeast cell responding to step-like disturbance in extracellular calcium ion concentration. Further investigations show that the feedback control mechanism in our model is as robust as it is in real cells.
This model was taken from the CellML repository and automatically converted to SBML.
The original model was: Cui J, Kaandorp JA. (2006) - version03
The original CellML model was created by:
Lloyd, Catherine, May
The University of Auckland
The Bioengineering Institute